Caption: Nodes near *symbol, key metabolism subpathway region (path:00561_1) identified by Subpathway-CorSP. Red node labels and borders, enzymes (rectangular nodes) mapped by genes of interest. Red node borders, metabolites (circle nodes) mapped by metabolites of interest.
Paper: Subpathway-CorSP: Identification of metabolic subpathways via integrating expression correlations and topological features between metabolites and genes of interest within pathways. Chenchen Feng, et al. Sci Rep. 2016;6:33262. PMC5021946, F3
Pathway figure: Subpathway-CorSP: Identification of metabolic subpathways via integrating expression correlations and topological features between metabolites and genes of interest within pathways
